Compound: Grepafloxacin
KEGG compound C11368

Properties:
- Formula: C19H22FN3O3
- Exact mass: 359.1645
- Mol weight: 359.39

Classification:
- Anatomical Therapeutic Chemical (ATC) classification > J ANTIINFECTIVES FOR SYSTEMIC USE > J01 ANTIBACTERIALS FOR SYSTEMIC USE > J01M QUINOLONE ANTIBACTERIALS > J01MA Fluoroquinolones > J01MA11 Grepafloxacin
- Drug groups > Antibacterial > DG01550  Quinolone > DG01549  Fluoroquinolone > DG00623  Grepafloxacin

Comment:
- ATC code: J01MA11
- Drug group: DG00623

Cross-references:
- CAS: 119914-60-2
- PubChem: 13542
- ChEBI: 5543
- J-GLOBAL: J550.759F
